Reaction: (2E)-geranial + NADPH = (4R)-ipsdienol + NADP(+)
Not balanced or not checked.
Compounds:
- (2E)-geranial (MNXM1368412; chebi:16980), C10H16O, charge 0, SMILES CC(C)=CCC/C(C)=C/C=O
- NADPH (MNXM738702; chebi:57783), C21H26N7O17P3, charge -4, SMILES NC(=O)C1=CN([C@@H]2O[C@H](COP(=O)([O-])OP(=O)([O-])OC[C@H]3O[C@@H](N4C=NC5=C4N=CN=C5N)[C@H](OP(=O)([O-])[O-])[C@@H]3O)[C@@H](O)[C@H]2O)C=CC1
- (4R)-ipsdienol (MNXM30116; chebi:84970), C10H16O, charge 0, SMILES C=CC(=C)C[C@@H](O)C=C(C)C
- NADP(+) (MNXM5; chebi:58349), C21H25N7O17P3, charge -3, SMILES NC(=O)C1=CC=C[N+]([C@@H]2O[C@H](COP(=O)([O-])OP(=O)([O-])OC[C@H]3O[C@@H](N4C=NC5=C4N=CN=C5N)[C@H](OP(=O)([O-])[O-])[C@@H]3O)[C@@H](O)[C@H]2O)=C1

The same reaction in each source database:
- ModelSEED: NADP + H+ + (+)-ipsdienol = NADPH + Geranial

Names: alcohol dehydrogenase [NAD(P)+]; ALCOHOL-DEHYDROGENASE-NADP+-RXN.c.metaexp.CPD-8835_GERANIAL_NADP_NADPH; alcohol dehydrogenase [NAD(P)]; alcohol:NAD(P)+ oxidoreductase; aldehyde reductase (NADPH/NADH); retinal reductase; alcohol dehydrogenase [NAD(P)(+)]
EC numbers: 1.1.1.71 (alcohol dehydrogenase [NAD(P)(+)])
Source identifiers: ModelSEED rxn36302
MetaNetX MNXR181628
